Reaction: 3,4-dihydroxy-L-phenylalanine:oxygen 2,3-oxidoreductase (recyclizing)
KEGG reaction R04601

Equation
Stizolobinate + NADPH + H+ <=> 5-(L-Alanin-3-yl)-2-hydroxy-cis,cis-muconate 6-semialdehyde + NADP+

Compounds
* NADPH (C00005, C21H30N7O17P3)
* NADP+ (C00006, C21H29N7O17P3)
* H+ (C00080, H)
* 5-(L-Alanin-3-yl)-2-hydroxy-cis,cis-muconate 6-semialdehyde (C04797, C9H11NO6)
* Stizolobinate (C06048, C9H9NO6)

Substrate-product pairs
* NADPH / NADP+ (RC00001)
* 5-(L-Alanin-3-yl)-2-hydroxy-cis,cis-muconate 6-semialdehyde / Stizolobinate (RC00260)

Pathways
* Tyrosine metabolism (map00350)

Enzymes
* stizolobinate synthase (EC 1.13.11.30)

Comment
* possibly two-step reaction
* following after R02076
